bta-miR-6531
Bos taurus, miRTarBase

Content: experimentally tested microRNA to target interactions; genes are those of the organism named

Repressed targets with strong evidence (1):
- ATP2A2 (ATPase sarcoplasmic/endoplasmic reticulum Ca2+ transporting 2): Luciferase reporter assay (site AGTTGAACCTTCCCACAAGTCTAA); PMID 36292673
